Operon: purHD
Species: Escherichia coli K-12 MG1655
Database: RegulonDB 14.5
Location: 4204642-4207532, reverse strand
Promoter sequences: the transcription start is the capital letter

Genes in order:
1. purH (b4006): bifunctional AICAR transformylase/IMP cyclohydrolase
2. purD (b4005): phosphoribosylamine—glycine ligase

Transcription units:
- purH, purD, from promoter purHp (sigma70), start -95 from purH, sequence tcaccattgaaagagaaaaattcgcgagcgttgcgcaaacgttttcgttacaatgcgggcGaaaaataaggatgccccgtt; activated by PhoP-phosphorylated; repressed by RbsR, PurR-hypoxanthine. Unrated evidence, PMID 2687276, 31639222, 28644990, 23651393.
